Pathway figure: Pathway-level alteration frequencies between ES and AS tumors and stage-specific mutation patterns of PIK3CA
Paper: Molecular and clinical disparity of EGFR-mutant non-small cell lung cancer (NSCLC) based on histopathological stage and EGFR molecular subtypes. Dayoung Yoon, et al. Transl Lung Cancer Res. 2026 Feb 26;15(3). PMC13071744, F2
Automatic matches of the figure's words to Homo sapiens gene names (unchecked): TP53, EGFR, MDM2, ATM

Caption: Pathway-level alteration frequencies between ES and AS tumors and stage-specific mutation patterns of PIK3CA. (A) Alteration frequencies of genes across major canonical pathways stratified by disease stage. Pathways with higher alteration frequencies in AS tumors are shown in red, whereas those enriched in ES tumors are shown in blue. Canonical pathway definitions were obtained from PathwayMapper (https://pathwaymapper.org). (B) Lollipop plot illustrating the distribution of PIK3CA mutations across the gene according to disease stage. (C) Stage-specific differences in potentially actionable alterations involving PIK3CA. Treatment options were annotated based on the OncoKB knowledge database. AS, advanced-stage; EGFR, epidermal growth factor receptor; ES, early-stage
